MetJ - Psychromonadaceae/Aeromonadales
Psychromonadaceae/Aeromonadales, RegPrecise 3

Biological process: Methionine metabolism; Methionine biosynthesis
Effector: S-adenosylmethionine
Regulator family: MetJ
Regulator type: Transcription factor
Regulation mode: repressor
Genomes: Moritella sp. PE36 (11 genes); Psychromonas sp. CNPT3 (7 genes); Psychromonas ingrahamii 37 (6 genes); Aeromonas hydrophila subsp. hydrophila ATCC 7966 (18 genes); Aeromonas salmonicida subsp. salmonicida A449 (19 genes); Tolumonas auensis DSM 9187 (11 genes)
Most common sites: GGACGTCC-(0)-AGATGTAG, AGGCTTCT-(0)-GGATGTCC, GGATGTCC-(0)-AGACATAT, AGACGGCT-(0)-AGATTTCC, AGAAATCT-(0)-GGATGGCT, GGATGTGT-(0)-AAACATCT

Regulated gene orthologs, most conserved first:
- metN (Methionine ABC transporter ATP-binding protein): 6 of 6 genomes (PE36_21935, PCNPT3_08944, Ping_3538, AHA_0915, ASA_3378, Tola_0251)
- metI (Methionine ABC transporter permease protein): 6 of 6 genomes (PE36_21940, PCNPT3_08949, Ping_3537, AHA_0914, ASA_3379, Tola_0250)
- metQ (Methionine ABC transporter substrate-binding protein): 6 of 6 genomes (PE36_21945, PCNPT3_08954, Ping_3536, AHA_0913, ASA_3380, Tola_0249)
- metJ (S-adenosylmethionine-responsive transcriptional repressor MetJ): 6 of 6 genomes (PE36_14846, PCNPT3_01448, Ping_0060, AHA_0588, ASA_3794, Tola_0127)
- metA (Homoserine O-succinyltransferase (EC 2.3.1.46)): 5 of 6 genomes (PE36_00544, Ping_0112, AHA_0489, ASA_3695, Tola_2128)
- metK (S-adenosylmethionine synthetase (EC 2.5.1.6)): 5 of 6 genomes (PE36_05218, PCNPT3_02861, Ping_3227, AHA_3124, ASA_1201)
- metH (5-methyltetrahydrofolate--homocysteine methyltransferase (EC 2.1.1.13)): 4 of 6 genomes (PE36_00549, AHA_0432, ASA_3912, Tola_2127)
- metR (Homocysteine-responsive transcriptional regulator of methionine metabolism, LysR family): 4 of 6 genomes (PE36_01280, AHA_1955, ASA_2339, Tola_2943)
- metL (Aspartokinase (EC 2.7.2.4) / Homoserine dehydrogenase (EC 1.1.1.3)): 4 of 6 genomes (PE36_14841, AHA_0590, ASA_3796, Tola_0129)
- metE (5-methyltetrahydropteroyltriglutamate--homocysteine methyltransferase (EC 2.1.1.14)): 4 of 6 genomes (PE36_01285, AHA_1956, ASA_2338, Tola_2944)
- metF (5,10-methylenetetrahydrofolate reductase (EC 1.5.1.20)): 3 of 6 genomes (PE36_14836, AHA_3949, Tola_0061)
- metQ2 (Methionine ABC transporter substrate-binding protein): 3 of 6 genomes (PCNPT3_10128, AHA_2685, ASA_2536)
- metB (Cystathionine gamma-synthase (EC 2.5.1.48)): 3 of 6 genomes (AHA_0589, ASA_3795, Tola_0128)
- btuB (TonB-dependent outer membrane transporter for vitamin B12): 2 of 6 genomes (AHA_0074, ASA_0076)
- mmuM (Homocysteine S-methyltransferase (EC 2.1.1.10)): 2 of 6 genomes (AHA_2807, ASA_1525)
- mmuP (S-methylmethionine transporter): 2 of 6 genomes (AHA_2806, ASA_1526)
- metY (O-acetylhomoserine sulfhydrylase (EC 2.5.1.49) / O-succinylhomoserine sulfhydrylase (EC 2.5.1.48)): 2 of 6 genomes (AHA_0506, ASA_3712)
- metT (Methionine transporter MetT, NhaC antiporter family): 2 of 6 genomes (AHA_2726, ASA_1644)
- PCNPT3_05874 (Homoserine/homoserine lactone efflux protein): 1 of 6 genomes (PCNPT3_05874)
- ASA_2534 (Erythronate-4-phosphate dehydrogenase (EC 1.1.1.290)): 1 of 6 genomes (ASA_2534)
- asd (Aspartate-semialdehyde dehydrogenase (EC 1.2.1.11)): 1 of 6 genomes (ASA_2533)
